Organism: Homo sapiens

Regulation collected from pathway and interaction resources:
- ATR (Serine/threonine-protein kinase ATR) acts on [this gene product] [SPIKE; PMID 18077418]
- BIRC6+RPS27A complex activates [this gene product] [SIGNOR; PMID 34199813]
- BIRC6+UBA52 complex activates [this gene product] [SIGNOR; PMID 34199813]
- BIRC6+UBB complex activates [this gene product] [SIGNOR; PMID 34199813]
- BIRC6+UBC complex activates [this gene product] [SIGNOR; PMID 34199813]
- RPS27A+UBE2A complex activates [this gene product] [SIGNOR; PMID 34199813]
- RPS27A+UBE2B complex activates [this gene product] [SIGNOR; PMID 34199813]
- RPS27A+UBE2C complex activates [this gene product] [SIGNOR; PMID 34199813]
- RPS27A+UBE2D1 complex activates [this gene product] [SIGNOR; PMID 34199813]
- RPS27A+UBE2D2 complex activates [this gene product] [SIGNOR; PMID 34199813]
- RPS27A+UBE2D3 complex activates [this gene product] [SIGNOR; PMID 34199813]
- RPS27A+UBE2D4 complex activates [this gene product] [SIGNOR; PMID 34199813]
- RPS27A+UBE2E1 complex activates [this gene product] [SIGNOR; PMID 34199813]
- RPS27A+UBE2E2 complex activates [this gene product] [SIGNOR; PMID 34199813]
- RPS27A+UBE2E3 complex activates [this gene product] [SIGNOR; PMID 34199813]
- RPS27A+UBE2G1 complex activates [this gene product] [SIGNOR; PMID 34199813]
- RPS27A+UBE2G2 complex activates [this gene product] [SIGNOR; PMID 34199813]
- RPS27A+UBE2H complex activates [this gene product] [SIGNOR; PMID 34199813]
- RPS27A+UBE2I complex activates [this gene product] [SIGNOR; PMID 34199813]
- RPS27A+UBE2J1 complex activates [this gene product] [SIGNOR; PMID 34199813]
- RPS27A+UBE2J2 complex activates [this gene product] [SIGNOR; PMID 34199813]
- RPS27A+UBE2K complex activates [this gene product] [SIGNOR; PMID 34199813]
- RPS27A+UBE2L3 complex activates [this gene product] [SIGNOR; PMID 34199813]
- RPS27A+UBE2L5 complex activates [this gene product] [SIGNOR; PMID 34199813]
- RPS27A+UBE2L6 complex activates [this gene product] [SIGNOR; PMID 34199813]
- RPS27A+UBE2M complex activates [this gene product] [SIGNOR; PMID 34199813]
- RPS27A+UBE2N complex activates [this gene product] [SIGNOR; PMID 34199813]
- RPS27A+UBE2NL complex activates [this gene product] [SIGNOR; PMID 34199813]
- RPS27A+UBE2Q1 complex activates [this gene product] [SIGNOR; PMID 34199813]
- RPS27A+UBE2Q2 complex activates [this gene product] [SIGNOR; PMID 34199813]
- RPS27A+UBE2R2 complex activates [this gene product] [SIGNOR; PMID 34199813]
- RPS27A+UBE2S complex activates [this gene product] [SIGNOR; PMID 34199813]
- RPS27A+UBE2T complex activates [this gene product] [SIGNOR; PMID 34199813]
- RPS27A+UBE2U complex activates [this gene product] [SIGNOR; PMID 34199813]
- RPS27A+UBE2V1 complex activates [this gene product] [SIGNOR; PMID 34199813]
- RPS27A+UBE2V2 complex activates [this gene product] [SIGNOR; PMID 34199813]
- RPS27A+UBE2W complex activates [this gene product] [SIGNOR; PMID 34199813]
- RPS27A+UBE2Z complex activates [this gene product] [SIGNOR; PMID 34199813]
- UBA52+UBE2A complex activates [this gene product] [SIGNOR; PMID 34199813]
- UBA52+UBE2B complex activates [this gene product] [SIGNOR; PMID 34199813]
- UBA52+UBE2C complex activates [this gene product] [SIGNOR; PMID 34199813]
- UBA52+UBE2D1 complex activates [this gene product] [SIGNOR; PMID 34199813]
- UBA52+UBE2D2 complex activates [this gene product] [SIGNOR; PMID 34199813]
- UBA52+UBE2D3 complex activates [this gene product] [SIGNOR; PMID 34199813]
- UBA52+UBE2D4 complex activates [this gene product] [SIGNOR; PMID 34199813]
- UBA52+UBE2E1 complex activates [this gene product] [SIGNOR; PMID 34199813]
- UBA52+UBE2E2 complex activates [this gene product] [SIGNOR; PMID 34199813]
- UBA52+UBE2E3 complex activates [this gene product] [SIGNOR; PMID 34199813]
- UBA52+UBE2G1 complex activates [this gene product] [SIGNOR; PMID 34199813]
- UBA52+UBE2G2 complex activates [this gene product] [SIGNOR; PMID 34199813]
- UBA52+UBE2H complex activates [this gene product] [SIGNOR; PMID 34199813]
- UBA52+UBE2I complex activates [this gene product] [SIGNOR; PMID 34199813]
- UBA52+UBE2J1 complex activates [this gene product] [SIGNOR; PMID 34199813]
- UBA52+UBE2J2 complex activates [this gene product] [SIGNOR; PMID 34199813]
- UBA52+UBE2K complex activates [this gene product] [SIGNOR; PMID 34199813]
- UBA52+UBE2L3 complex activates [this gene product] [SIGNOR; PMID 34199813]
- UBA52+UBE2L5 complex activates [this gene product] [SIGNOR; PMID 34199813]
- UBA52+UBE2L6 complex activates [this gene product] [SIGNOR; PMID 34199813]
- UBA52+UBE2M complex activates [this gene product] [SIGNOR; PMID 34199813]
- UBA52+UBE2N complex activates [this gene product] [SIGNOR; PMID 34199813]
- UBA52+UBE2NL complex activates [this gene product] [SIGNOR; PMID 34199813]
- UBA52+UBE2Q1 complex activates [this gene product] [SIGNOR; PMID 34199813]
- UBA52+UBE2Q2 complex activates [this gene product] [SIGNOR; PMID 34199813]
- UBA52+UBE2R2 complex activates [this gene product] [SIGNOR; PMID 34199813]
- UBA52+UBE2S complex activates [this gene product] [SIGNOR; PMID 34199813]
- UBA52+UBE2T complex activates [this gene product] [SIGNOR; PMID 34199813]
- UBA52+UBE2U complex activates [this gene product] [SIGNOR; PMID 34199813]
- UBA52+UBE2V1 complex activates [this gene product] [SIGNOR; PMID 34199813]
- UBA52+UBE2V2 complex activates [this gene product] [SIGNOR; PMID 34199813]
- UBA52+UBE2W complex activates [this gene product] [SIGNOR; PMID 34199813]
- UBA52+UBE2Z complex activates [this gene product] [SIGNOR; PMID 34199813]
- UBB+UBE2A complex activates [this gene product] [SIGNOR; PMID 34199813]
- UBB+UBE2B complex activates [this gene product] [SIGNOR; PMID 34199813]
- UBB+UBE2C complex activates [this gene product] [SIGNOR; PMID 34199813]
- UBB+UBE2D1 complex activates [this gene product] [SIGNOR; PMID 34199813]
- UBB+UBE2D2 complex activates [this gene product] [SIGNOR; PMID 34199813]
- UBB+UBE2D3 complex activates [this gene product] [SIGNOR; PMID 34199813]
- UBB+UBE2D4 complex activates [this gene product] [SIGNOR; PMID 34199813]
- UBB+UBE2E1 complex activates [this gene product] [SIGNOR; PMID 34199813]
- UBB+UBE2E2 complex activates [this gene product] [SIGNOR; PMID 34199813]
- UBB+UBE2E3 complex activates [this gene product] [SIGNOR; PMID 34199813]
- UBB+UBE2G1 complex activates [this gene product] [SIGNOR; PMID 34199813]
- UBB+UBE2G2 complex activates [this gene product] [SIGNOR; PMID 34199813]
- UBB+UBE2H complex activates [this gene product] [SIGNOR; PMID 34199813]
- UBB+UBE2I complex activates [this gene product] [SIGNOR; PMID 34199813]
- UBB+UBE2J1 complex activates [this gene product] [SIGNOR; PMID 34199813]
- UBB+UBE2J2 complex activates [this gene product] [SIGNOR; PMID 34199813]
- UBB+UBE2K complex activates [this gene product] [SIGNOR; PMID 34199813]
- UBB+UBE2L3 complex activates [this gene product] [SIGNOR; PMID 34199813]
- UBB+UBE2L5 complex activates [this gene product] [SIGNOR; PMID 34199813]
- UBB+UBE2L6 complex activates [this gene product] [SIGNOR; PMID 34199813]
- UBB+UBE2M complex activates [this gene product] [SIGNOR; PMID 34199813]
- UBB+UBE2N complex activates [this gene product] [SIGNOR; PMID 34199813]
- UBB+UBE2NL complex activates [this gene product] [SIGNOR; PMID 34199813]
- UBB+UBE2Q1 complex activates [this gene product] [SIGNOR; PMID 34199813]
- UBB+UBE2Q2 complex activates [this gene product] [SIGNOR; PMID 34199813]
- UBB+UBE2R2 complex activates [this gene product] [SIGNOR; PMID 34199813]
- UBB+UBE2S complex activates [this gene product] [SIGNOR; PMID 34199813]
- UBB+UBE2T complex activates [this gene product] [SIGNOR; PMID 34199813]
- UBB+UBE2U complex activates [this gene product] [SIGNOR; PMID 34199813]
- UBB+UBE2V1 complex activates [this gene product] [SIGNOR; PMID 34199813]
- UBB+UBE2V2 complex activates [this gene product] [SIGNOR; PMID 34199813]
- UBB+UBE2W complex activates [this gene product] [SIGNOR; PMID 34199813]
- UBB+UBE2Z complex activates [this gene product] [SIGNOR; PMID 34199813]
- UBC+UBE2A complex activates [this gene product] [SIGNOR; PMID 34199813]
- UBC+UBE2B complex activates [this gene product] [SIGNOR; PMID 34199813]
- UBC+UBE2C complex activates [this gene product] [SIGNOR; PMID 34199813]
- UBC+UBE2D1 complex activates [this gene product] [SIGNOR; PMID 34199813]
- UBC+UBE2D2 complex activates [this gene product] [SIGNOR; PMID 34199813]
- UBC+UBE2D3 complex activates [this gene product] [SIGNOR; PMID 34199813]
- UBC+UBE2D4 complex activates [this gene product] [SIGNOR; PMID 34199813]
- UBC+UBE2E1 complex activates [this gene product] [SIGNOR; PMID 34199813]
- UBC+UBE2E2 complex activates [this gene product] [SIGNOR; PMID 34199813]
- UBC+UBE2E3 complex activates [this gene product] [SIGNOR; PMID 34199813]
- UBC+UBE2G1 complex activates [this gene product] [SIGNOR; PMID 34199813]
- UBC+UBE2G2 complex activates [this gene product] [SIGNOR; PMID 34199813]
- UBC+UBE2H complex activates [this gene product] [SIGNOR; PMID 34199813]
- UBC+UBE2I complex activates [this gene product] [SIGNOR; PMID 34199813]
- UBC+UBE2J1 complex activates [this gene product] [SIGNOR; PMID 34199813]
- UBC+UBE2J2 complex activates [this gene product] [SIGNOR; PMID 34199813]
- UBC+UBE2K complex activates [this gene product] [SIGNOR; PMID 34199813]
- UBC+UBE2L3 complex activates [this gene product] [SIGNOR; PMID 34199813]
- UBC+UBE2L5 complex activates [this gene product] [SIGNOR; PMID 34199813]
- UBC+UBE2L6 complex activates [this gene product] [SIGNOR; PMID 34199813]
- UBC+UBE2M complex activates [this gene product] [SIGNOR; PMID 34199813]
- UBC+UBE2N complex activates [this gene product] [SIGNOR; PMID 34199813]
- UBC+UBE2NL complex activates [this gene product] [SIGNOR; PMID 34199813]
- UBC+UBE2Q1 complex activates [this gene product] [SIGNOR; PMID 34199813]
- UBC+UBE2Q2 complex activates [this gene product] [SIGNOR; PMID 34199813]
- UBC+UBE2R2 complex activates [this gene product] [SIGNOR; PMID 34199813]
- UBC+UBE2S complex activates [this gene product] [SIGNOR; PMID 34199813]
- UBC+UBE2T complex activates [this gene product] [SIGNOR; PMID 34199813]
- UBC+UBE2U complex activates [this gene product] [SIGNOR; PMID 34199813]
- UBC+UBE2V1 complex activates [this gene product] [SIGNOR; PMID 34199813]
- UBC+UBE2V2 complex activates [this gene product] [SIGNOR; PMID 34199813]
- UBC+UBE2W complex activates [this gene product] [SIGNOR; PMID 34199813]
- UBC+UBE2Z complex activates [this gene product] [SIGNOR; PMID 34199813]
- Binding partners, no direction known: FBXW7 [HPRD, SPIKE; PMID 16169070]; FDFT1 [HPRD, SPIKE; PMID 16169070]; LPP [HPRD, SPIKE; PMID 16169070]

Intercellular roles and location: intracellular

Target: SHPRH
Identifier: Q149N8
Protein name: E3 ubiquitin-protein ligase SHPRH